Curated chemical-gene interactions, Comparative Toxicogenomics Database
Organism: Homo sapiens

The compound results in increased expression of protein:
- ANXA5, ICAM1 (PMID 22093110)

Interactions in context:
- Acetylcysteine inhibits the reaction [the compound results in increased expression of ANXA5 protein] (PMID 22093110)
- Acetylcysteine inhibits the reaction [the compound results in increased expression of ICAM1 protein] (PMID 22093110)
- the compound inhibits the reaction [Lipopolysaccharides results in increased expression of and results in increased secretion of IFNG protein] (PMID 28390203)
- the compound inhibits the reaction [Lipopolysaccharides results in increased expression of and results in increased secretion of IL10 protein] (PMID 28390203)
- the compound inhibits the reaction [Lipopolysaccharides results in increased expression of and results in increased secretion of [IL12A protein binds to IL12B protein]] (PMID 28390203)
- the compound inhibits the reaction [Lipopolysaccharides results in increased expression of and results in increased secretion of IL1B protein] (PMID 28390203)
- the compound inhibits the reaction [Lipopolysaccharides results in increased expression of and results in increased secretion of IL2 protein] (PMID 28390203)
- the compound inhibits the reaction [Lipopolysaccharides results in increased expression of and results in increased secretion of IL6 protein] (PMID 28390203)
- the compound inhibits the reaction [Lipopolysaccharides results in increased expression of TLR2 mRNA] (PMID 28390203)
- the compound inhibits the reaction [Lipopolysaccharides results in increased expression of TLR4 mRNA] (PMID 28390203)
- the compound inhibits the reaction [Lipopolysaccharides results in increased expression of and results in increased secretion of TNF protein] (PMID 28390203)

Compound: Tin Fluorides (MeSH D014002)
